Mitochondria-lysosome interplay and mitochondrial quality control
Mitochondrial interplay with membrane organelles in health and disease. Shao-Hong Liu, et al. Cell Commun Signal. 2026;24(NA). PMC13147637, F3

Mitochondria-lysosome interplay and mitochondrial quality control. Mitochondrial quality control mechanisms maintain organelle integrity through coordinated processes, including mitochondrial dynamics process, proteostasis, and PINK1/Parkin-dependent mitophagy, which collectively maintain cellular homeostasis. Recent studies have identified alternative monitoring pathways, including PINK1/Parkin-independent mitophagy, mitochondrial-derived vesicle (MDV) degradation, mitocytosis, and mitolysosome exocytosis. Mitochondrial fusion enables the functional complementation of defective mtDNA and proteins by mixing them with healthy mitochondria. Conversely, fission isolates damaged segments for selective degradation, preventing the spread of mitochondrial dysfunction throughout the mitochondrial network. The canonical mitophagy pathway involves PINK1/Parkin-mediated recruitment of autophagy receptors (for instance, OPTN and NDP52) to the depolarized mitochondria. These receptors interact with LC3 proteins to promote the mitochondrial engulfment by autophagosomes. Hypoxic conditions activate alternative pathways via FUNDC1- and BNIP3/NIX-mediated mitophagy, thereby expanding the regulatory repertoire. VAMP1, an ER protein, participates in autophagosome formation by regulating the release of isolation membranes from the ER through its interaction with SERCA. Furthermore, MIGA modulates autophagy by regulating the fusion of the autophagosome and the lysosome. MDVs selectively transport damaged mitochondrial components to lysosomes for their degradation. PINK1-Parkin pathway mediates the ubiquitination and phosphorylation of mitochondrial proteins, which are then targeted for incorporation into MDVs. DRP1 coordinates vesicle formation, whereas the SNARE complex (STX17/SNAP29/VAMP7) promotes subsequent MDV-lysosome fusion, exposing the cargo to hydrolytic enzymes. GDAP1-LAMP1 interaction directly links mitochondria and lysosomes, whereas MFN2-RAB7 promotes three-dimensional interactions between mitochondria, ER, and endosomes. TBC1D15 binds FIS1 to hydrolyze RAB7-GTP, disrupting mitochondria-lysosome contacts. Mitochondria marked by Bcl-2-associated X protein (Bax) and nipsnap homolog 2 (GBAS) undergo direct lysosomal engulfment, a process governed by VAMP2 and STX4

Text mining of the figure suggests these Homo sapiens genes: FIS1, GDAP1, LAMP1, MFN2, TBC1D15, VAMP2, STX4, BAX, BNIP3, PINK1, VMP1, FUNDC1, STX17, SNAP29, VAMP7
